A drug

Properties
Formula: C22H23FN6O3. HCl
Exact mass: 474.1582
Mol weight: 474.91

Efficacy
Antibacterial, Protein biosynthesis inhibitor

Targets
50S ribosomal subunit

Class
Antibacterial
DG01789  Oxazolidinone antibiotic

This drug is Radezolid hydrochloride (USAN).
KEGG drug D09370

Classification
Drug groups > Antibacterial > DG01789  Oxazolidinone antibiotic > DG01441  Radezolid
Antimicrobials > Antibacterials > Protein biosynthesis inhibitor > Oxazolidinone

Comment
Oxazolidinones
Chemical structure group: DG01441

Cross-references
CAS: 869884-77-5
PubChem: 96026050
LigandBox: D09370
